Compound: Cannabisin B
KEGG compound C17906

Properties
* Formula: C34H32N2O8
* Exact mass: 596.2159
* Mol weight: 596.62

Comment
* Relative configuration (including both enantiomers)

Cross-references
* PubChem: 163311892
* KNApSAcK: C00000663
